Binding of SARS-CoV-2 to ACE2 leads to viral infection proliferation
Adverse outcome pathway 430, AOP-Wiki. Short name: SARS-CoV-2 leads to infection proliferation
OECD status: Under Development

Abstract:
Severe accute respiratory syndrome (SARS) and SARS-CoV-2 coronoviruses enter the cell through interaction with the ACE2 receptor. The first event upon cell entry after uncoating is the primary translation of the ORF1a and ORF1b genomic RNA to produce non-structural proteins (nsps). The nsps structural proteins, and accessory proteins, are encoded by 10 ORFs in the SARS-CoV-2 RNA genome. They may have multiple functions during viral replication as well as in evasion of the host innate immune response, thus augmenting viral replication and spread. The early innate immune system evasion proteins produced in the sub-genomic translation after viral genome replication and transcription within the infected cell suppress the Interferon-I antiviral response to increase viral load. Beyond potentially contributing to the severity of clinical symptoms and adverse disease outcome in individuals, increase in viral load can lead to proliferation from person-to-person and across species, also increasing the likelihood of mutations that result in more infective or virulant strains.

Events in order:
1. Molecular initiating event: Binding to ACE2 [molecular level]
2. Key event: SARS-CoV-2 cell entry [cellular level]
3. Key event: Interferon-I antiviral response, antagonized by SARS-CoV-2 [cellular level]
4. Key event: Increased SARS-CoV-2 production [cellular level]
5. Adverse outcome: Viral infection and host-to-host transmission, proliferated [individual level]

Causal links:
- Binding to ACE2 leads to SARS-CoV-2 cell entry (adjacent, evidence high, quantitative understanding moderate)
- SARS-CoV-2 cell entry leads to Interferon-I antiviral response, antagonized by SARS-CoV-2 (adjacent, evidence high)
- Interferon-I antiviral response, antagonized by SARS-CoV-2 leads to Increased SARS-CoV-2 production (adjacent, evidence high)
- Increased SARS-CoV-2 production leads to Viral infection and host-to-host transmission, proliferated (adjacent, evidence high)

Prototypical stressors: SARS-CoV; Sars-CoV-2; HCoV-NL63

Taxa (evidence): mink (high), ferret (high), cat (high), dog (high), Syrian golden hamster (high), rhesus macaque (high), lowland gorilla (high), crab eating macaque (high), African green monkeys (high), humans (high), Hippopotamus amphibius (high), bank vole (high), Lynx canadensis (high), Puma concolor (high), Panthera tigris jacksoni (high), Panthera uncia (high), Prionailurus viverrinus (high), Crocuta crocuta (high), Arctictis binturong (high), Odocoileus virginianus (high), American mink (high), Nasua nasua (high), Panthera leo (high), Sus scrofa (high), European rabbit (high), Castor fiber (high), Aonyx cinereus (high), Vulpes vulpes (high), Nyctereutes procyonoides (high), Tupaia belangeri (high), Bos taurus (high), Odocoileus hemionus (high), Peromyscus maniculatus bairdii (high), Cynopterus brachyotis (high), common marmoset (high), baboon (high)
Life stages: All life stages (high)
Sex: Unspecific

Background:
This AOP was developed in the context of other COVID-19 AOPs through the work of a larger international effort to model the pathogenesis of COVID-19 using the AOP framework (the CIAO project, https://www.ciao-covid.net/about-us), initiated by the European Commission-Joint Research Centre (EC-JRC), and supported by the Society for the Advancement of Adverse Outcome Pathways (SAAOP). More than 80 scientists from 50 institutions contributed to the fifteen AOPs connected to the molecular initiating event (1739) SARS-CoV-2 binding to ACE2, and other COVID-19-related AOPs. AOP 430 serves as a hub of early key events leading to viral transmission (AO 1939) and the severe disease outcomes described in the networked COVID-19 AOPs.

Development strategy:
At the time the CIAO project was initiated in mid- to late 2020, the molecular initiating event of the SARS-CoV-2 spike protein binding to the host ACE2 receptor was known, and many of the severe disease outcomes required binding, cell entry and viral replication to spread to other tissues and organs from the point of infection. With the strategy of reuse of key events in the AOP-Wiki, AOP 430 was developed as a hub containing the MIE and early KEs of viral entry and replication. Through early literature and understanding of the virus, it was determined that evasion of the innate immune interferon-I (IFN-I) antiviral response is a key event to allow the virus to replicate and produce new virions to spread from cell to cell, and to generate a viral load for host-to-host transmission, including transmission across species (zoonotic spillover) and was included in the hub. The contributors are experts in their fields, including Dr. Young Jun Kim, who has conducted ACE2 binding research; Dr. Maria João Amorim, virologist; Dr. Laure-Alix Clerbaux, EU-JRC researcher and CIAO coordinator with other EU-JRC researchers Dr. Nikolaos Parissis and Dr. Alicia Paini; Dr. Penny Nymark, researcher with a background in genetics, cancer, toxicology and AOP development, and member of the CIAO coordination team; and Dr. Sally Mayasich, researcher with a background in molecular biology of endocrine and immune interactions, bioinformatics, toxicology and risk assessment. These researchers developed the AOP through focused literature searches with peer-reviewed literature preferred, but in some cases pre-prints are referenced due to the short timeframe for emerging information during the rapidly evolving COVID-19 pandemic. The COVID-19 AOPs were developed within a collaborative exchange of information through online platforms and frequent virtual meetings and workshops which also enlisted the guidance of CIAO members experienced as AOP developers and coaches. Dr. Carlie LaLone, bioinformatician, toxicologist and AOP developer and coach, US Environmental Protection Agency, contributed to later stages of development of the AOP.

Evidence for chemical initiation (Binding to ACE2):
Receptor recognition is an essential determinant of molecular level in this AOP. ACE2 was reported as an entry receptor for SARS-CoV-2. The viral entry process is mediated by the envelope-embedded surface-located spike (S) glycoprotein. Jun Lan and Walls, A.C et al (Nature 581, 215–220; Cell 180, 281–292) demonstrated a critical initial step of infection at the molecular level from the interaction of ACE2 and S protein. ACE2 has shown that receptor binding affinity to S protein is nM range. To elucidate the interaction between the SARS-CoV-2 RBD and ACE2 at a higher resolution, they also determined the structure of the SARS-CoV-2 RBD–ACE2 complex using X-ray crystallography. The expression and distribution of the ACE2 in human body may indicate the potential infection of SARS-CoV-2. Through the developed single-cell RNA sequencing (scRNA-Seq) technique and single-cell transcriptomes based on the public database, researchers analyzed the ACE2 RNA expression profile at single-cell resolution. High ACE2 expression was identified in type II alveolar cells (Zou, X. et al. Front. Med.2020)
SARS-CoV-2 belongs to the Coronaviridae family, which includes evolutionary related enveloped (+) strand RNA viruses of vertebrates, such as seasonal common coronaviruses, SARS-CoV and CoV-NL63, SARS-CoV (Kim Young Jun et al)
Human viruses strains | Genus | Major cell receptor | First report | Animal reservoir | Intermediate host | Pathology | Diagnostic test | Evidence
HCoV-NL63 | Alphacoronavirus | ACE2 | 2004 | Bat | Unknown | Mild respiratory tract illness | RT-PCR, IF, ELISA, WB | Strong
SARS-CoV | Betacoronavirus | ACE2 | 2003 | Bat | Pangolin | Severe acute respiratory syndrome | RT-PCR, IF, ELISA, WB | Strong
SARS-CoV-2 | Betacoronavirus | ACE2 | 2020 | Bat | Pangolin | Severe acute respiratory syndrome | RT-PCR, IF, ELISA, WB | Strong

Regulatory relevance (Viral infection and host-to-host transmission, proliferated):
There is currently no regulatory guidance for host-to-host transmission of SARS-CoV-2, however mask mandates and institutional controls have been used during the pandemic, and in most countries vaccination is voluntary. The information in this AOP could aid in identification of effective control strategies. With regard to SARS-CoV-2 and other zoonotic disease threats, this AOP points out that more cross-species studies on immune systems are needed to guide which species should be monitored, and need to regulate domestic animal and wildlife trade to avoid future pandemics.

Overall assessment:
See details below.

Domain of applicability:
Life stage and sex
Although COVID-19 has shown to be a more severe illness in older than in young people, there is evidence that viral load was not influenced by age or sex (Challenger et al., 2022), and infection rate and viral load did not differ by sex (Arnold et al., 2022; Qi et al., 2021; Cheemarla et al., 2021). Therefore, this AOP is applicable to all life stages and both sexes.
Taxonomic domain
No non-mammals have been found to be infected by SARS-CoV-2. Mammals listed in the Taxonomic Applicability table were either experimentally or naturally infected, as confirmed by polymerase chain reaction (PCR) or antibody assays, hence evidence is high for these species. Other mammalian species are likely also susceptible, but some mammals experimentally exposed to the virus did not become infected (Bosco-Lauth et al., 2021). The AOP is therefore applicable to humans and other mammals. Infections in non-human mammals is important in the potential for zoonotic spillover and is discussed in more detail in the adverse outcome (AO 1939), with species-specific references.

Known modulating factors:
Modulating Factor (MF) | Influence or Outcome | KER(s) involved
| |